# THBS4
Organism: Homo sapiens

Complexes listed under this subunit:
- Thrombospondin 4 complex: THBS4 [ComplexPortal; PMID 14755292, 15094115]